An enzyme

Name of this enzyme: Deleted entry
EC 1.99.1.12
Class: Oxidoreductases > Other enzymes using O2 as oxidant (deleted subclass) > Hydroxylases (now covered by EC 1.14)

Comment
  Deleted entry: alkoxyaryl hydroxylase

History
  EC 1.99.1.12 created 1961, deleted 1965
